Relations of Homo sapiens LPCAT2 in HumanCyc, through Pathway Commons
Pathway Commons derived these pairs by rule from the database's reactions. Any PMIDs belong to those reactions, and may not test the pair.

LPCAT2 catalyses a step that follows the step catalysed by ABHD14B [PMID 31478652]; ACAA1 [PMID 6766863, 11330072]; ACAA2 [PMID 18371312]; ACAT1 [PMID 5725512, 17371050]; ACAT2 [PMID 15733928]; ACLY [PMID 22718913]; ACSS1; ACSS2 [PMID 10843999]; ACSS3; ALDH1B1; ALDH3A1; ALDH3B1; ALDH3B2; ALDH6A1 [PMID 1527093]; ASPG [PMID 28542249]; HADHB; HMGCL [PMID 8027038]; HMGCLL1 [PMID 22865860]; LCAT; MLYCD [PMID 10455107]; OC90; PAFAH1B1; PAFAH1B2; PAFAH1B3; PAFAH2.
LPCAT2 catalyses a step that follows the step catalysed by PLA2G10; PLA2G12A; PLA2G1B [PMID 6352085]; PLA2G2A [PMID 1904318, 2925608, 8083230, 9417066, 9705332, 10085124 and 18 more]; PLA2G2D; PLA2G2E; PLA2G2F; PLA2G3; PLA2G4A [PMID 1904318, 2002059, 2925608, 8083230, 9417066, 9705332 and 19 more]; PLA2G4B [PMID 1904318, 2925608, 8083230, 9417066, 9705332, 10085124 and 18 more]; PLA2G4C [PMID 1904318, 2925608, 8083230, 9417066, 9705332, 10085124 and 18 more]; PLA2G4D [PMID 1904318, 2925608, 8083230, 9417066, 9705332, 10085124 and 18 more]; PLA2G4E [PMID 15944408, 16243729, 16704971, 16864775, 17182612, 18195019 and 4 more]; PLA2G4F [PMID 1904318, 2925608, 8083230, 9417066, 9705332, 10085124 and 18 more]; PLA2G5; PLA2G6 [PMID 1904318, 2925608, 8083230, 9417066, 9705332, 10085124 and 18 more]; PLA2G7; PLAAT3 [PMID 1904318, 2925608, 8083230, 9417066, 9705332, 10085124 and 19 more]; PLB1; PNPLA8 [PMID 1904318, 2925608, 8083230, 9417066, 9705332, 10085124 and 18 more]; SCP2 [PMID 10706581].
LPCAT2 catalyses a step that precedes the step catalysed by AACS [PMID 7061490, 12623130, 16243729, 16704971, 16864775, 17182612 and 5 more]; ABCB1 [PMID 8898203]; ABCB4; ABHD14B [PMID 31478652]; ACAA1 [PMID 6766863, 11330072]; ACAA2 [PMID 18371312]; ACAT1 [PMID 5725512, 17371050]; ACAT2 [PMID 15733928]; ACLY [PMID 1371749, 16243729, 16704971, 16864775, 17182612, 18195019 and 9 more]; ACSBG1 [PMID 10954726, 12975357, 16243729, 16371355, 16704971, 16864775 and 4 more]; ACSBG2 [PMID 10954726, 12975357, 16243729, 16371355, 16704971, 16864775 and 4 more]; ACSF3 [PMID 21846720]; ACSL1 [PMID 10548543, 16243729, 16704971, 16864775, 17182612, 17379924 and 4 more]; ACSL3 [PMID 10548543, 11889465, 12525535, 16243729, 16704971, 16864775 and 8 more]; ACSL6 [PMID 10548543, 15655248, 16243729, 16704971, 16864775, 17182612 and 5 more]; ACSM1 [PMID 10434065, 11470804]; ACSM3; ACSM4; ACSM5; ACSM6; ACSS1; ACSS2 [PMID 10843999, 16243729, 16704971, 16864775, 17182612, 18195019 and 2 more]; ACSS3; ALDH1B1; ALDH3A1.
LPCAT2 catalyses a step that precedes the step catalysed by ALDH3B1; ALDH3B2; ALDH6A1 [PMID 1527093, 10947204]; ASPG [PMID 28542249]; BCKDHA [PMID 2365818, 3718468, 9621512]; BCKDHB [PMID 2365818, 3718468, 9621512]; CPT1A [PMID 9691089]; CPT1B [PMID 9344464]; CPT1C; CPT2 [PMID 1528846]; DBT [PMID 2365818, 3718468, 9621512]; DHTKD1 [PMID 23141293]; DLD [PMID 2365818, 3718468, 9621512]; HADHB [PMID 7639525]; LCAT; LRAT [PMID 9920938]; OC90; PAFAH1B1; PAFAH1B2; PAFAH1B3; PAFAH2; PLA2G10; PLA2G12A; PLA2G1B [PMID 6352085]; PLA2G2A [PMID 1904318, 2925608, 8083230, 9417066, 9705332, 10085124 and 18 more].
LPCAT2 catalyses a step that precedes the step catalysed by PLA2G2D; PLA2G2E; PLA2G2F; PLA2G3; PLA2G4A [PMID 1904318, 2002059, 2925608, 3346321, 8083230, 8228618 and 24 more]; PLA2G4B [PMID 1904318, 2925608, 8083230, 9417066, 9705332, 10085124 and 18 more]; PLA2G4C [PMID 1904318, 2925608, 8083230, 9417066, 9705332, 10085124 and 18 more]; PLA2G4D [PMID 1904318, 2925608, 8083230, 9417066, 9705332, 10085124 and 18 more]; PLA2G4E [PMID 15944408, 16243729, 16704971, 16864775, 17182612, 18195019 and 4 more]; PLA2G4F [PMID 1904318, 2925608, 8083230, 9417066, 9705332, 10085124 and 18 more]; PLA2G5; PLA2G6 [PMID 1904318, 2925608, 3346321, 8083230, 8228618, 9417066 and 23 more]; PLA2G7; PLAAT1 [PMID 16243729, 16704971, 16864775, 17182612, 18195019, 18458083 and 4 more]; PLAAT2 [PMID 16243729, 16704971, 16864775, 17182612, 18195019, 18458083 and 4 more]; PLAAT3 [PMID 1904318, 2925608, 8083230, 9417066, 9705332, 10085124 and 21 more]; PLAAT4 [PMID 16243729, 16704971, 16864775, 17182612, 18195019, 18458083 and 4 more]; PLAAT5 [PMID 16243729, 16704971, 16864775, 17182612, 18195019, 18458083 and 5 more]; PLB1; PLD1 [PMID 8530346, 9140189, 9582313, 9761774, 16243729, 16704971 and 6 more]; PLD2 [PMID 8530346, 9140189, 9582313, 9761774, 16243729, 16704971 and 5 more]; PLD3 [PMID 8530346, 9140189, 9761774, 16243729, 16704971, 16864775 and 4 more]; PLD4 [PMID 8530346, 9140189, 9761774, 16243729, 16704971, 16864775 and 4 more]; PLD6 [PMID 8530346, 9140189, 9761774, 16243729, 16704971, 16864775 and 4 more]; PNPLA8 [PMID 1904318, 2925608, 8083230, 9417066, 9705332, 10085124 and 18 more].
LPCAT2 catalyses a step that precedes the step catalysed by PTDSS1 [PMID 9642289, 16243729, 16704971, 16864775, 17182612, 18195019 and 3 more]; SAMD8; SCP2 [PMID 10706581]; SGMS1 [PMID 17449912]; SGMS2; SLC27A2 [PMID 10198260, 10479480, 10749848, 11980911, 16243729, 16704971 and 7 more]; SLC27A4 [PMID 15653672]; SLC27A5 [PMID 10479480, 10749848, 11980911, 16243729, 16704971, 16864775 and 4 more].
LPCAT2 controls consumption of 1-O-acyl-sn-glycero-3-phosphocholine(1+) [PMID 16243729, 16704971, 16864775, 17182612, 18195019, 18458083 and 1 more]; 1-alkyl-sn-glycero-3-phosphocholine; acetyl-CoA(4-); acyl-CoA [PMID 16243729, 16704971, 16864775, 17182612, 18195019, 18458083 and 1 more].
LPCAT2 controls production of 1,2-diacyl-sn-glycero-3-phosphocholine(1+); 2-acetyl-1-alkyl-sn-glycero-3-phosphocholine; coenzyme A(4-) [PMID 16243729, 16704971, 16864775, 17182612, 18195019, 18458083 and 1 more].